FXYD3 (Homo sapiens): relations recorded in Comparative Toxicogenomics Database
This database curates links between chemicals and genes. Its gene-to-gene pairs are inferred by rule, often only because both genes are linked to the same chemical, so the cited papers may not show a direct effect.

FXYD3 has its expression controlled by EGF [PMID 24758408]; TGFB1 [PMID 30165855].
FXYD3 is affected by 17beta-estradiol [PMID 24758408, 30165855]; 4,4'-sulfonyldiphenol [PMID 31601247]; 4-(N-nitrosomethylamino)-1-(3-pyridyl)butan-1-one [PMID 20146248]; 5-fluorouracil [PMID 15152939]; Delta(9)-tetrahydrocannabinol [PMID 18454173]; ICI D1694 [PMID 15152939]; aflatoxin B1 [PMID 22100608, 22484513, 23630614, 32234424]; all-trans-retinoic acid [PMID 31600526]; amphotericin B [PMID 28534445]; benzo[a]pyrene [PMID 20146248, 27901495, 32234424]; cadmium dichloride [PMID 26472689]; caffeine [PMID 35688186]; calcitriol [PMID 21592394, 26485663]; cisplatin [PMID 27392435]; gemcitabine [PMID 17039268]; irinotecan [PMID 15152939]; medroxyprogesterone acetate [PMID 18497975]; nickel atom [PMID 14575637]; oxaliplatin [PMID 15152939]; paclitaxel [PMID 19682730]; progesterone [PMID 18497975]; testosterone [PMID 21592394]; trichostatin A [PMID 14575637, 24935251]; valproic acid [PMID 24935251, 29427782].